Pathway figure: NK cell features in chronic HBV infection
Paper: The Good and the Bad of Natural Killer Cells in Virus Control: Perspective for Anti-HBV Therapy. Paola Fisicaro, et al. Int J Mol Sci. 2019 Oct;20(20):5080. PMC6834135, F1
Automatic matches of the figure's words to Homo sapiens gene names (unchecked): IFNG, KLRG1, CD44

Caption: NK cell features in chronic HBV infection. A: The interaction between TRAIL, which is up-regulated on intrahepatic NK cells, and its receptors represents a mechanism for NK cell-mediated lysis of HBV-infected hepatocytes, but also a pathway leading to the deletion of HBV-specific T cells overexpressing the TRAIL-R2 receptor. B: The NK cell dysfunction observed in CHB infection has been targeted by correction interventions based on up-regulated inhibitory receptors blockade, like Tim-3, NKG2A, and Siglec-9. C: FcεRIγ-negative memory-like CD56dim NK cells have been detected in patients with chronic HBV infection, particularly in those co-infected with HCMV, as compared with healthy donors. This NK cell subset shows increased CD16-mediated effector functions and a distinct metabolic and epigenetic signature. D: KLRG1+ NK cells displaying a mature phenotype, with elevated CD57 and DNAM-1 expression, have been found enriched in CHB patients, within the FcεRIγ-negative memory-like CD56dim NK cell subpopulation. Such cells can be stimulated by osteopontin (OPN), produced by activated hepatic stellate cells (HSC), and exert an anti-fibrotic effect by killing HSC in a TRAIL-dependent manner.
